Curated chemical-gene interactions, Comparative Toxicogenomics Database
Organism: Bos taurus

Interactions in context:
- [Okadaic Acid co-treated with the compound] promotes the reaction [ALB protein results in increased phosphorylation of MAPK1 protein] (PMID 23994741)
- [Okadaic Acid co-treated with the compound] promotes the reaction [ALB protein results in increased phosphorylation of MAPK3 protein] (PMID 23994741)

Compound: pervanadate (MeSH C076715)
